Type: chemical
Organism: Homo sapiens

Targets:
1. [this chemical] down-regulates the activity of ATM by chemical inhibition. PMID 18794134
2. [this chemical] down-regulates ATM by chemical inhibition. Other

Regulator: 2-(6,7-dimethoxy-4-quinazolinyl)-5-(2-pyridinyl)-1,2,4-triazol-3-amine
Identifier: CHEBI:91330